Pathway: L-lysine biosynthesis via DAP pathway
Organism: Buchnera aphidicola subsp. Acyrthosiphon pisum (strain 5A)

Class: Amino-acid biosynthesis

Sub-pathway: (S)-tetrahydrodipicolinate from L-aspartate
Step 3 of 4: 4-hydroxy-tetrahydrodipicolinate synthase, gene dapA (BUAP5A_094), UniProt B8D8P8, EC 4.3.3.7
  L-aspartate 4-semialdehyde + pyruvate = (2S,4S)-4-hydroxy-2,3,4,5-tetrahydrodipicolinate + H2O + H(+) [RHEA:34171]
  Location: Cytoplasm
  Function: Catalyzes the condensation of (S)-aspartate-beta-semialdehyde [(S)-ASA] and pyruvate to 4-hydroxy-tetrahydrodipicolinate (HTPA).
  Evidence for the pathway: by sequence model
Step 4 of 4: 4-hydroxy-tetrahydrodipicolinate reductase, gene dapB (BUAP5A_144), UniProt B8D8U7, EC 1.17.1.8
  (S)-2,3,4,5-tetrahydrodipicolinate + NAD(+) + H2O = (2S,4S)-4-hydroxy-2,3,4,5-tetrahydrodipicolinate + NADH + H(+) [RHEA:35323]
  (S)-2,3,4,5-tetrahydrodipicolinate + NADP(+) + H2O = (2S,4S)-4-hydroxy-2,3,4,5-tetrahydrodipicolinate + NADPH + H(+) [RHEA:35331]
  Location: Cytoplasm
  Evidence for the pathway: by sequence model

Sub-pathway: LL-2,6-diaminopimelate from (S)-tetrahydrodipicolinate (succinylase route)
Step 3 of 3: Succinyl-diaminopimelate desuccinylase, gene dapE (BUAP5A_093), UniProt B8D8P7, EC 3.5.1.18
  N-succinyl-(2S,6S)-2,6-diaminopimelate + H2O = (2S,6S)-2,6-diaminopimelate + succinate [RHEA:22608]
  Cofactors: Zn(2+), Co(2+)
  Function: Catalyzes the hydrolysis of N-succinyl-L,L-diaminopimelic acid (SDAP), forming succinate and LL-2,6-diaminopimelate (DAP), an intermediate involved in the bacterial biosynthesis of lysine and meso-diaminopimelic acid, an essential component of bacterial cell walls.
  Evidence for the pathway: by sequence model

Sub-pathway: DL-2,6-diaminopimelate from LL-2,6-diaminopimelate
Step 1 of 1: Diaminopimelate epimerase, gene dapF (BUAP5A_582), UniProt B8D8F1, EC 5.1.1.7
  (2S,6S)-2,6-diaminopimelate = meso-2,6-diaminopimelate [RHEA:15393]
  Location: Cytoplasm
  Evidence for the pathway: by sequence model
